Proposed tryptophan-dependent IAA biosynthesis pathway and its intermediates in R
Biosynthetic Pathway of Indole-3-Acetic Acid in Basidiomycetous Yeast Rhodosporidiobolus fluvialis. Sakaoduoen Bunsangiam, et al. Mycobiology. 2019;47(3):292-300. PMC6758620, Figure 5

Proposed tryptophan-dependent IAA biosynthesis pathway and its intermediates in R. fluvialis DMKU-CP293. Arrows with solid lines indicate IAA intermediates confirmed by GC-MS and enzymatic assays in this study, arrows with dashed lines indicate the pathway proposed based on the previous literature [,,].
